PDCD1LG2
Organism: Homo sapiens
Protein name: Programmed cell death 1 ligand 2

Receptors in cell-cell communication lists:
1. PDCD1 (Programmed cell death protein 1): listed by CellChatDB (via LIANA), CellChatDB v2, CellPhoneDB (via LIANA), CellPhoneDB v5, CellTalkDB, Cellinker (via LIANA), ConnectomeDB2025, ICELLNET (via LIANA), ICELLNET v2, LIANA consensus, NicheNet v1, NicheNet v2, OmniPath ligrecextra, connectomeDB2020, iTALK; PDL2 signalling; cell-cell contact; ligand-receptor; Checkpoint: B7; plasma membrane; secreted ligand; stimulation; checkpoint; PMID 23954143, 12810690, 20587542, 23223433, 12893276, 31727844, 23417675
2. RGMB (Repulsive guidance molecule B): listed by ConnectomeDB2025, LIANA consensus, NicheNet v2, connectomeDB2020; plasma membrane; secreted ligand; inferred from the human pair; PMID 24752301
3. PDCD2 (uS5 assembly chaperone PDCD2): listed by CellTalkDB, LIANA consensus, LRdb; PMID 15207811
4. CD4 (T-cell surface glycoprotein CD4): listed by NicheNet v1; predicted
5. CEACAM4 (Cell adhesion molecule CEACAM4): listed by NicheNet v2
6. TNFRSF11A (Tumor necrosis factor receptor superfamily member 11A): listed by NicheNet v2